SynGO synapse annotation of Slc16a1
Organism: Mus musculus
Type: Gene Ontology causal activity model
Rationale: Suppl. table 1 shows 228 synaptic proteins identified in IMAC purifications identified by mass spectrometry.. Experimental description: "In brief, forebrains were homogenized in a cold buffer ...", p. 5973
Gene products: Slc16a1

Annotated activities:
1. activity of Slc16a1 [cell fractionation, mass spectrometry: PMID 15572359]
   occurs in: synapse (part of brain) [PMID 15572359]